Ligand: sucunamostat
Type: synthetic organic

Targets:
1. transmembrane serine protease 15 [TMPRSS15] (inhibitor, inhibition; pIC50 8.3; human; PMID 31508234)
2. transmembrane serine protease 15 [Tmprss15] (inhibitor, inhibition; pIC50 8.3; rat; PMID 31508234)